CRBN
Organism: Homo sapiens
Identifier: Q96SW2
Protein name: Protein cereblon

Regulation collected from pathway and interaction resources:
CUL1+RBX1+SKP1 complex inhibits CRBN [SIGNOR; PMID 30026574]
FBXO7 (F-box only protein 7) inhibits CRBN [SIGNOR; PMID 30026574]
Small molecules without a cited paper, each acts on CRBN: 134780, 216326, 5426 [CancerDrugsDB]
Binding partners, no direction known: CSNK1A1 [HINT, IntAct; PMID 26131937, 26909574, 34489457, 35780831]; CUL4A [HINT, InnateDB; PMID 24292623, 27029275, 33961781, 21145461]; DDB1 [BioGRID, HINT, IntAct, Lit-BM-17; PMID 25108355, 28425720, 29892083, 36378961, 24292623, 26131937, 26909574, 27338790, 30385546, 32251415, 33197925, 34035522, 35271311, 36863346, 37418539, 38086859, 38484051, 16964240, 20223979, 23983124, 25860244, 26231201, 26990986, 27142104, 27294876]; IKZF1 [BioGRID, HINT; PMID 27329811, 24292623, 26183205, 27338790, 30385546, 33288957, 33470442, 36378961, 38484051]; ZFP91 [BioGRID, HINT; PMID 28530236, 30190590]

Intercellular roles and location: intracellular, receptor